2-aminofluorene
Macaca fascicularis, Comparative Toxicogenomics Database, MeSH C012177

Interactions in context:
- NAT1 protein results in increased metabolism of 2-aminofluorene (PMID 30358977)
- NAT2 protein results in increased metabolism of 2-aminofluorene (PMID 30358977)
